# Ksr1-Brap (IMP) complex

Organism: Rattus norvegicus
Source: CORUM
Purification: anti bait coimmunoprecipitation
Reference: PMID 14724641

Subunits (2):
- Brap (BRCA1 associated protein): BRCA1-associated protein
- Ksr1 (kinase suppressor of ras 1): Kinase suppressor of ras 1

Synonyms: Brap-Ksr1 complex
Functions: MAPK cascade
